# Deoxyhypusine synthase (DYS1, YHR068W, UniProt P38791); also called DHS

Organism: Saccharomyces cerevisiae S288C
EC: 2.5.1.46
General function: Involved in peptidyl-lysine modification to hypusine
Specific function: Catalyzes the NAD-dependent oxidative cleavage of spermidine and the subsequent transfer of the butylamine moiety of spermidine to the epsilon-amino group of a specific lysine residue of the eIF-5A precursor protein to form the intermediate deoxyhypusine residue

## Reactions
Spermidine + Ubiquinone-6 + water => 1,3-Diaminopropane + Ubiquinol-6 + 4-aminobutanal

## Metabolites
1,3-Diaminopropane; Spermidine; 4-aminobutanal; Ubiquinone-6; water; Ubiquinol-6

## Gene Ontology
Process: metabolic process; macromolecule metabolic process; macromolecule modification; protein modification process; peptidyl-amino acid modification; peptidyl-lysine modification; peptidyl-lysine modification to hypusine

## References
PMID 8612813, PMID 8091229, PMID 17322287, PMID 7629166, PMID 14562106